Organism: Homo sapiens
Specific function: Cleaved by the protease thrombin to yield monomers which, together with fibrinogen alpha (FGA) and fibrinogen gamma (FGG), polymerize to form an insoluble fibrin matrix. Fibrin has a major function in hemostasis as one of the primary components of blood clots. In addition, functions during the early stages of wound repair to stabilize the lesion and guide cell migration during re-epithelialization. Was originally thought to be essential for platelet aggregation, based on in vitro studies using anticoagulated blood. However subsequent studies have shown that it is not absolutely required for thrombus formation in vivo. Enhances expression of SELP in activated platelets. Maternal fibrinogen is essential for successful pregnancy. Fibrin deposition is also associated with infection, where it protects against IFNG-mediated hemorrhage. May also facilitate the antibacterial immune response via both innate and T-cell mediated pathways.
Domains: Fib_alpha (PF08702), Fibrinogen_C (PF00147)

## Pathways
Complement and coagulation cascades (map04610); Coronavirus disease - COVID-19 (map05171); Neutrophil extracellular trap formation (map04613); Platelet activation (map04611)

## Associated metabolites
Fibrin

## Gene Ontology
Biological process: extracellular matrix organization; positive regulation of vasoconstriction; cellular response to interleukin-1; positive regulation of ERK1 and ERK2 cascade; cell-matrix adhesion; cellular response to leptin stimulus; protein polymerization; platelet aggregation; adaptive immune response; positive regulation of substrate adhesion-dependent cell spreading; positive regulation of exocytosis; toll-like receptor signaling pathway; plasminogen activation; negative regulation of endothelial cell apoptotic process; cellular protein-containing complex assembly; fibrinolysis; blood coagulation, fibrin clot formation; induction of bacterial agglutination; negative regulation of extrinsic apoptotic signaling pathway via death domain receptors; positive regulation of heterotypic cell-cell adhesion; positive regulation of peptide hormone secretion; response to calcium ion; positive regulation of protein secretion; cell adhesion; platelet degranulation; innate immune response; blood coagulation
Cellular component: extracellular space; synapse; plasma membrane; cell surface; platelet alpha granule; fibrinogen complex; cell cortex; extracellular vesicular exosome; extracellular region; external side of plasma membrane; extracellular vesicle; blood microparticle; collagen-containing extracellular matrix; platelet alpha granule lumen; endoplasmic reticulum
Molecular function: receptor binding; chaperone binding; extracellular matrix structural constituent; structural molecule activity

## References
PMID 19159218, PMID 14702039, PMID 15489334, PMID 12665801, PMID 16335952, PMID 10391209, PMID 16263699, PMID 6575689, PMID 936108, PMID 6383194, PMID 2143188, PMID 9333233, PMID 9628725, PMID 10074346, PMID 21269460, PMID 24275569, PMID 2102623, PMID 6575700, PMID 19296670, PMID 25427968, PMID 6688356, PMID 3029722, PMID 420779, PMID 891553, PMID 7642629, PMID 3194892, PMID 2018836, PMID 1634610, PMID 1565641, PMID 3156856, PMID 10666208, PMID 11468164, PMID 15070683

Protein: Fibrinogen beta chain (gene FGB, UniProt P02675, HMDBP13514)